Organism: Bradyrhizobium japonicum USDA 110
Source: RegPrecise 3
Regulator type: Transcription factor
Regulation mode: repressor
Size: 7 genes in 2 operons
Method: comparative genomics reconstruction; positions are relative to the first gene's start codon

Regulated operons:
- PF11162-omr. Site: GCGATGTTACATTATAACATCGC at -3 (score 5.3). Genes: PF11162 (bll2461): Conserved hypothetical protein; omr (bll2460): Predicted zinc-regulated TonB-dependent outer membrane transporter.
- znuC-znuB-znuA-yciC-PF00400. Site: GTAATGTTATAATATAACGTCCA at -259 (score 5.9). Genes: znuC (bll7771): Zinc ABC transporter, ATP-binding protein ZnuC; znuB (bll7770): Zinc ABC transporter, inner membrane permease protein ZnuB; znuA (bll7769): Zinc ABC transporter, periplasmic-binding protein ZnuA; yciC (bll7768): Putative zinc chaperone, COG0523 family; PF00400 (bll7767): Conserved hypothetical protein.

Regulon: Zur regulon
Biological process: Zinc homeostasis
Effector: Zinc ion, (Zn2+)
Regulator family: FUR
Regulator locus tag: blr0934
Regulog: Zur - Rhizobiales
